ARL11 (ADP-ribosylation factor-like 11)
Signalling relations curated in SPIKE. Organism: Homo sapiens.

Interacts with: TRIP13 (IP) [PMID 16189514]